Organism: Homo sapiens
Source: DisGeNet, disease

Members (26):
- DUOX2, DUOXA2, FOXE1, GLIS3, GNAS, HESX1, IGSF1, IYD, LHX3, LHX4, NKX2-1, NKX2-5, OTX2, PAX8, POU1F1, PRKAR1A, PROP1, SLC26A4, SLC5A5, SOX3, TBL1X, THRA, TPO, TRHR, TSHB, TSHR

Category: Congenital Hypothyroidism